Pathway figure: The mechanisms of bradykinin B2 receptor-mediated responses to agonists in HEK 293 cells
Paper: Effects of inactivation-resistant agonists on the signalling, desensitization and down-regulation of bradykinin B2 receptors. Marie-Thérèse Bawolak, et al. Br J Pharmacol. 2009 Nov;158(5):1375-1386. PMC2782347, F12
Possible Homo sapiens genes, matched automatically to the figure's text: MAP2K1, MAPK3, MAPK1, FOS, PRRT2, PRKCA, PRKCB, PRKCD, PRKCE, PRKCG, PRKCH, PRKCI, PRKCQ, PRKCZ, PRKD3

Caption: Schematic representation of the mechanisms of bradykinin B2 receptor-mediated responses to agonists in HEK 293 cells. The dotted arrow represents a pathway that has been proposed in other systems but is not supported in the present one. Thick arrows represent pathways that are favoured by agonists resistant to inactivation in long-term experiments.
